Candidate Homo sapiens genes, from OCR of the figure and alias matching: BMP2, RUNX2, SMAD1, SMAD4

Caption: The BMP-2 signaling pathway plays an important role in the osteogenic differentiation of adipose-derived stem cells (ASCs). BMP-2 signaling induces downstream effectors SMAD 1 and SMAD 4, which in turn activate the key osteogenic transcription factors Runx2 and Osterix (Osx). Several miRNAs are expressed during this process that can attenuate this osteogenic pathway at various steps (red bars). * miR-23a interacts with Runx2, but there are numerous miRNAs targeting Runx2 in addition to miR-23a (Refs. [,]).
Paper: Function of microRNAs in the Osteogenic Differentiation and Therapeutic Application of Adipose-Derived Stem Cells (ASCs). Walter M. Hodges, et al. Int J Mol Sci. 2017 Dec;18(12):2597. PMC5751200, F2
Pathway figure: The BMP-2 signaling pathway plays an important role in the osteogenic differentiation of adipose-derived stem cells (ASCs)
